spore maturation protein CgeA
KEGG ortholog K06319
Symbol: cgeA

Functional classification:
- KEGG Orthology (KO) > Not Included in Pathway or Brite > Unclassified: signaling and cellular processes > Cell growth

Genes in model organisms:
- Bacillus subtilis subsp. subtilis 168: cgeA
